# Rec
Organism: Homo sapiens
Source: CancerGeneCensus, genetics

Members (137):
1. ACVR2A, AMER1, APC, APOBEC3B, ARID1A, ARID1B, ARID2, ASXL1, ATM, ATRX, AXIN1, AXIN2, B2M, BAP1, BCOR, BLM, BMPR1A, BRCA1, BRCA2, BRIP1, BUB1B, CASP8, CBLB, CDC73, CDH1, CDK12, CDKN1B, CDKN2A, CDKN2C, CHEK2, CIC, CNOT3, COL2A1, CYLD, DAXX, DDB2, DICER1, DNM2, ECT2L, EP300, ERCC2, ERCC3, ERCC4, ERCC5, EXT1, EXT2, FANCA, FANCC, FANCD2, FANCE
2. FANCF, FANCG, FAS, FBXO11, FBXW7, FH, FLCN, FUBP1, GATA3, GRIN2A, HNF1A, KDM5C, KDM6A, KLF6, KMT2C, KMT2D, LRP1B, MAP2K4, MAP3K1, MAP3K13, MAX, MEN1, MLH1, MSH2, MSH6, MUTYH, NBN, NCOR1, NF1, NF2, PALB2, PBRM1, PHF6, PHOX2B, PIK3R1, PMS1, PMS2, POLE, PRDM1, PRF1, PTCH1, PTPN13, PTPRB, PTPRC, RAD21, RB1, RECQL4, RNF43, SBDS, SDHA
3. SDHAF2, SDHB, SDHC, SDHD, SETD2, SFRP4, SH2B3, SMAD2, SMAD3, SMAD4, SMARCA4, SMARCB1, SMARCD1, SMARCE1, SOCS1, SPEN, SPOP, STAG2, STK11, SUFU, TBL1XR1, TENT5C, TET2, TGFBR2, TMEM127, TNFAIP3, TNFRSF14, TP53, TSC1, TSC2, UBR5, VHL, WRN, WT1, XPA, XPC, ZRSR2